Organism: Homo sapiens

Regulation collected from pathway and interaction resources:
FOXP3 (Forkhead box protein P3) regulates transcription of [this gene product] [HTRIdb; PMID 20554955]

Target: LINC00336
Identifier: Q6ZUF6
Protein name: Putative uncharacterized protein encoded by LINC00336